lipoprotein posttranslational modification (Gram-negative bacteria)

Organism: Escherichia coli K-12 MG1655
Source: EcoCyc 27.1

Reactions in order:
1. a [prolipoprotein]-L-cysteine [in] => a [prolipoprotein]-L-cysteine [membrane] (RXN-22554; location: inner membrane (sensu Gram-negative Bacteria))
   no enzyme is linked to this step in the database
2. a [prolipoprotein]-L-cysteine + an L-1-phosphatidyl-glycerol => a [prolipoprotein]-S-1,2-diacyl-sn-glyceryl-L-cysteine + sn-glycerol 1-phosphate + H+ (EC 2.5.1.145; RXN0-20)
   enzyme: phosphatidylglycerol—prolipoprotein diacylglyceryl transferase, encoded by lgt (b2828); evidence: experimental, PMID 8051048, 7896715
3. a [prolipoprotein]-S-1,2-diacyl-sn-glyceryl-L-cysteine + H2O => a diacylglycerol prolipoprotein + a lipoprotein signal peptide (EC 3.4.23.36; RXN-17362)
   enzyme: prolipoprotein signal peptidase, encoded by lspA (b0027); inhibited by globomycin (noncompetitive); evidence: experimental, PMID 6313636, 6374664, 2580835
4. a diacylglycerol prolipoprotein + a phosphoglyceride => an N-acyl-(S-diacyl-sn-glyceryl)-L-cysteinyl-[lipoprotein] + a 1-lyso-phospholipid + H+ (EC 2.3.1.269; RXN-17363; location: periplasmic space (sensu Gram-negative Bacteria))
   enzyme: apolipoprotein N-acyltransferase, encoded by lnt (b0657); evidence: experimental, PMID 8344936, 21676878, 3525566. Note: The reaction proceeds via a two-step "ping-pong" mechanism: the initial attack of phospholipid induces formation of an acyl-enzyme intermediate which is followed by acyl transfer to the α-amine group of the N-terminal cysteine residue of the apolipoprotein [PMID 21676878]
5. an N-acyl-(S-diacyl-sn-glyceryl)-L-cysteinyl-[lipoprotein] [membrane] + a LolA lipoprotein chaperone [out] + ATP [in] + H2O [in] => a LolA-lipoprotein complex [out] + ADP [in] + phosphate [in] + H+ [in] (RXN-22427; location: inner membrane (sensu Gram-negative Bacteria))
   enzyme: lipoprotein release complex, encoded by lolC (b1116) + lolD (b1117) + lolE (b1118); evidence: experimental, PMID 10783239
6. a LolA-lipoprotein complex [in] => an N-acyl-(S-diacyl-sn-glyceryl)-L-cysteinyl-[lipoprotein] [membrane] + a LolA lipoprotein chaperone [in] (RXN-22553; location: outer membrane (sensu Gram-negative Bacteria))
   enzyme: lipoprotein chaperone LolB, encoded by lolB (b1209); evidence: experimental, PMID 9384574
7. a lipoprotein signal peptide + n H2O => n+1 peptide (EC 3.4.21; RXN0-3201)
   enzyme: signal peptide peptidase, encoded by sppA (b1766); evidence: experimental, PMID 3053642, 3522590
   enzyme: lipoprotein signal peptide peptidase, encoded by rseP (b0176); evidence: experimental, PMID 21810987
   follows step 3

Genes (10): lgt, lspA, lnt, lolC, lolD, lolE, lolB, sppA, rseP, lolA

Identifier: PWY-7884
Synonyms: lipoprotein lipoylation; Lol pathway
Pathway class: Protein Modification
References: PMID 32053772, 34326538, 27720009, 35695460
